Pathway figure: Iron in Type 1 Diabetes Etiology: A Systematic Review of New Evidence on a Long-Standing Mystery
Paper: The Role of Iron in Type 1 Diabetes Etiology: A Systematic Review of New Evidence on a Long-Standing Mystery. Karen L. Søgaard, et al. Rev Diabet Stud. 2017 Summer-Fall;14(2-3):269-278. PMC6115007, F2
Text mining of the figure suggests these Homo sapiens genes: TF, BMP6, HFE

Caption: Iron (inorganic and hem-bound) is absorbed from the intestine, and enters the LIP in cytoplasma. Iron is excreted through ferroportin, oxidized by hephestin, and released into the circulation. Iron is transported in the bloodstream bound to transferrin (TF), ensuring controlled delivery of iron to the recipient cell (here beta-cell). On the cell surface, the TF-iron complex binds to transferrin receptor 1 (TfR1) and is internalized into endosomes. Via acidification, iron is released from TF and transported by divalent metal transporter 1 (DMT1) into the labile iron pool (LIP). The unbound TF is released into the bloodstream. In case of iron overload, TF-binding capacity may be exceeded and non-transferrin-bound iron (NTBI) will be present. NTBI is taken up by and transported into the beta-cell in a nonregulated process via ZRT/IRT-like protein 14 (ZIP14) or a ZIP14-independent pathway. Excess iron is stored as ferritin or excreted via ferroportin, but may also cause ROS formation and beta-cell damage (not shown). Hepcidin, secreted by hepatocytes and beta-cells, inhibits iron release by breaking down ferroportin. On the hepatocyte, TF-iron complex binds TfR2 and HFE protein, and by mechanisms not completely understood involving bone morphogenetic protein 6 (BmP6), hemojuvelin (HJV), and mothers against decapentaplegic (SMAD)-mediated intracellular signaling, production of hepcidin is upregulated. In the beta-cell, hepcidin is secreted with insulin and inhibit iron release via ferroportin. Abbreviations: BmP6 - bone morphogenetic protein 6, BMPR - bone morphogenetic protein signaling receptors type 1 + 2, DMT1 - divalent metal transporter 1, HCP-1 - heme carrier protein 1, HO1 - hemeoxygenase 1, LIP - labile iron pool, HJV - hemojuvelin, NTBI - non-transferrin-bound iron, ROS - reactive oxidative species, TF - transferrin, TfR1/TfR2 - transferrin receptor 1 and 2, Zip14 - ZRT/IRT-like protein 14.
